RORC
Organism: Homo sapiens
Identifier: P51449
Protein name: Nuclear receptor ROR-gamma

Regulation collected from pathway and interaction resources:
- EP300+SMAD2+STAT3 complex activates RORC [SIGNOR; PMID 26194464]
- Signalling regulators without a cited paper, each acts on RORC: CEL, DHCR24, LIPA [CellChatDB, CellPhoneDB]
- Signalling regulators without a cited paper, each inhibits RORC: FOXP3 [KEGG]; TSC1 [Cui2007, Wang]; TSC2 [Wang]
- PPARG (Peroxisome proliferator-activated receptor gamma) induces transcription of RORC [ExTRI, GEREDB, NTNU.Curated; PMID 19737866, 9702045]
- AR (Androgen receptor) regulates transcription of RORC [HTRIdb; PMID 20610535]
- ID1 (DNA-binding protein inhibitor ID-1) represses transcription of RORC [TFactS; PMID 18489764]
- NCOR2 (Nuclear receptor corepressor 2) induces transcription of RORC [ExTRI, NTNU.Curated; PMID 19737866]
- PROX1 (Prospero homeobox protein 1) represses transcription of RORC [ExTRI, NTNU.Curated; PMID 23723244]
- STAT3 (Signal transducer and activator of transcription 3) induces transcription of RORC [GEREDB, KEGG; PMID 20149460]
- USF1 (Upstream stimulatory factor 1) induces transcription of RORC [ExTRI, IntAct, NTNU.Curated, DoRothEA confidence D; PMID 22891280]
- USF2 (Upstream stimulatory factor 2) induces transcription of RORC [ExTRI, IntAct, NTNU.Curated, DoRothEA confidence D; PMID 22891280]
- Transcription factors without a cited paper, each regulates transcription of RORC: GATA3 [ARACNe-GTEx, KEGG, DoRothEA confidence D]; RUNX1 [KEGG, PAZAR, DoRothEA confidence A]
- hsa-miR-30b* targets the mRNA of RORC [miRTarBase; PMID 23359619]
- Small molecules without a cited paper, each acts on RORC: 2708, 3397, 448537, 457193, 460612, 6918992, 9444, 9935639 [CancerDrugsDB]
- Binding partners, no direction known: SMAD2 [KEGG]; TIFA [KEGG]

Intercellular roles and location: intracellular, receptor
SIGNOR pathways: Circadian clock